thiacloprid
organism not stated, Comparative Toxicogenomics Database, MeSH C417209

Interactions in context:
- thiacloprid analog inhibits the reaction [Nicotine binds to [CHRNA4 protein binds to CHRNB2 protein]] (PMID 11708903)
- thiacloprid analog results in increased activity of [CHRNA4 protein binds to CHRNB2 protein] (PMID 11708903)
- thiacloprid inhibits the reaction [Nicotine binds to [CHRNA4 protein binds to CHRNB2 protein]] (PMID 11708903)
- thiacloprid promotes the reaction [Nicotine binds to [CHRNA4 protein co-treated with CHRNB2 protein]] (PMID 11076703)
- thiacloprid results in increased activity of [CHRNA4 protein binds to CHRNB2 protein] (PMID 11708903)
